# Pgrmc1, progesterone receptor membrane component 1 (Mus musculus)

Lipid-related gene in the LIPID MAPS Proteome Database (LMP002808). Gene ID 53328. UniProt O55022.

Synonyms: AA415812; HPR6.6; PPMR; Vema
Alternate names: membrane-associated progesterone receptor component 1
Map Location: X A3.3 X
Function: Receptor for progesterone. {ECO:0000250}.
Similarity: Belongs to the cytochrome b5 family. MAPR subfamily. {ECO:0000305}.
Similarity: Contains 1 cytochrome b5 heme-binding domain. {ECO:0000305}.
Subcellular Location: Microsome membrane {ECO:0000250}; Single- pass membrane protein {ECO:0000250}. Endoplasmic reticulum membrane {ECO:0000250}; Single-pass membrane protein {ECO:0000250}.
GO function: heme binding (IEA); steroid binding (IEA)
GO process: axon guidance (IEA)
GO component: endoplasmic reticulum (IEA); extracellular vesicular exosome (IEA); integral component of membrane (IEA); nucleolus (IEA)
Domains: Cytochrome b5-like heme/steroid binding domain